A drug

Properties
- Source: Cinchona succirubra, Cinchona, Rubiaceae
- Component: Quinine, Quinidine, Cinchonine, Cinchonidine, Tannin, , Quinate

Efficacy
- Bitter stomachic

This drug is Cinchona bark.
KEGG drug D07153
Also called: Cinchona

Classification
- Therapeutic category of drugs in Japan > 5  Crude drugs and Chinese medicine formulations > 51  Crude drugs > 510  Crude drugs > 5100  Crude drugs
- Crude drugs > Dicot plants: asterids > Rubiaceae (madder family)

Comment
- Rubiaceae (madder family) Cinchona bark
- Major component: Quinine
- Therapeutic category: 5100
- Product: D07153<JP>

Cross-references
- PubChem: 51091492
- ChEBI: 27509 3703
- » Japanese version   » Back
